Possible Homo sapiens genes, matched automatically to the figure's text: VMA21, CALY, VPS13C, VAPA, VAPB, STARD3, DRAM1, STIM1, NPC1, SNX13, SNX19, PDZD8, TFEB

Caption: a–d ER–endolysosome crosstalk under physiological conditions: V-ATPase V0 subunits are assembled in the ER with the aid of accessory proteins VMA21, ensuring proper complex maturation and trafficking. V-ATPase contributes ER proteostasis by mediating reticulophagy through the ATG16L1–LC3C axis, enabling selective clearance of damaged ER (a). VPS13C mediates direct lipid transport at ER–endolysosome interfaces by bridging ER-localized VAP-A/B and lysosomal Rab7. STARD3 anchors endolysosomes to the ER via VAPs. ORP5 promotes cholesterol transfer from endolysosomes to the ER, while ORP1L controls endolysosome positioning through VAPs. Upon lysosomal injury, the PITT pathway is activated; PI4K2A produces PI4P on the cytosolic surface of damaged lysosomes, facilitating the recruitment of ORP1L, OSBP and VAP-A/B to form ER–lysosome contact sites. SNX13 facilitates lysosomal cholesterol export (b) and SNX19 restricts endolysosome motility, supporting perinuclear retention (c). IP3Rs localize at ER–lysosome interfaces to mediate Ca2+ transfer from the ER to lysosomes, and IP3Rs-dependent Ca2+ release from the ER promotes TFEB activation. PDZD8 maintains contact site stability and assists lipid transfer, indirectly contributing to Ca2+ signaling by maintaining ER–endolysosome architecture (d). e–g ER–endolysosome crosstalk under pathological conditions: In AD, loss of PS1 function reduces lysosomal Ca2+ content and impairs acidification and autophagosome clearance. PS1 is also required for ER-to-lysosome trafficking of the V0a1 subunit, essential for V-ATPase assembly and lysosomal proteolysis (Controversy) (e). In PD, excess DRAM1 promotes ER–lysosome tethering through its interaction with STIM1, altering Ca2+ dynamics and aggravating ER stress. VPS13C, mutated in familial PD, localizes at ER–lysosome contact sites and its loss disrupts lipid exchange, leading to lysosomal accumulation of Di-22:6-BMP (f). In HD, activation of the ER stress sensor IRE1 impairs autophagic flux, leading to mHtt accumulation and disrupted lysosomal clearance (g)
Paper: Failure of lysosomal acidification and endomembrane network in neurodegeneration. Seo-Hyun Kim, et al. Exp Mol Med. 2025 Nov;57(11). PMC12686521, F1
Pathway figure: ER–endolysosome crosstalk under physiological and pathological conditions
